Reaction: 100 GDP (MNXM1103285) + Mannose inositol phosphorylceramide ceramide 1 26C (yeast specific) (MNXM12209) = 100 GDP-alpha-D-mannose (MNXM1104188) + Inositol phosphorylceramide ceramide 1 26C (yeast specific) (MNXM11885)
Not balanced or not checked.
Compounds:
- GDP (MNXM1103285; chebi:58189), C10H12N5O11P2, charge -3, SMILES NC1=NC2=C(N=CN2[C@@H]2O[C@H](COP(=O)([O-])OP(=O)([O-])[O-])[C@@H](O)[C@H]2O)C(=O)N1
- Mannose inositol phosphorylceramide ceramide 1 26C (yeast specific) (MNXM12209; biggM:mipc126_SC)
- GDP-alpha-D-mannose (MNXM1104188; chebi:57527), C16H23N5O16P2, charge -2, SMILES NC1=NC2=C(N=CN2[C@@H]2O[C@H](COP(=O)([O-])OP(=O)([O-])O[C@H]3O[C@H](CO)[C@@H](O)[C@H](O)[C@@H]3O)[C@@H](O)[C@H]2O)C(=O)N1
- Inositol phosphorylceramide ceramide 1 26C (yeast specific) (MNXM11885; biggM:ipc126_SC)

The same reaction in each source database:
- BiGG: GDP C10H12N5O11P2 + H+ + 0.01 Mannose inositol phosphorylceramide  ceramide 1  26C   yeast specific C5600H10900N100O1600P100 = GDP-D-mannose + 0.01 Inositol phosphorylceramide  ceramide 1  26C   yeast specific C5000H9900N100O1100P100

Names: Mannose inositol phosphorylceramide synthase ceramide 1 26C (yeast specific)

Source identifiers: BiGG MIPCS126_SC
MetaNetX MNXR143232
